TetR/AcrR family transcriptional regulator, lmrAB and yxaGH operons repressor
KEGG ortholog K18939
Symbol: lmrA, yxaF

## Functional classification
KEGG Orthology (KO) > Brite Hierarchies > Protein families: genetic information processing > Transcription factors
Transcription factors > Prokaryotic type > Helix-turn-helix > TetR/AcrR family

## Genes in model organisms
Bacillus subtilis subsp. subtilis 168: lmrA, yxaF
Pseudomonas aeruginosa PAO1: PA0475

## Cross-references
COG: COG1309

## References
Hirooka K et al. Dual regulation of the Bacillus subtilis regulon comprising the lmrAB and yxaGH operons and yxaF gene by two transcriptional repressors, LmrA and YxaF, in response to flavonoids. J Bacteriol 189:5170-82 (2007) doi:10.1128/JB.00079-07
